7,8-dihydroneopterin + phosphate = 7,8-dihydroneopterin 3'-phosphate + H2O
Rhea reaction RHEA:25306

Left side:
- 7,8-dihydroneopterin: CHEBI:17001; formula C9H13N5O4, charge 0; SMILES Nc1nc2c(c(=O)[nH]1)N=C([C@H](O)[C@H](O)CO)CN2
- phosphate [hydrogenphosphate]: CHEBI:43474; formula HO4P, charge -2; SMILES O=P([O-])([O-])O
Right side:
- 7,8-dihydroneopterin 3'-phosphate [7,8-dihydroneopterin 3'-phosphate(2−)]: CHEBI:58762; formula C9H12N5O7P, charge -2; SMILES Nc1nc2c(c(=O)[nH]1)N=C([C@H](O)[C@H](O)COP(=O)([O-])[O-])CN2
- H2O [water]: CHEBI:15377; formula H2O, charge 0; SMILES O
Reaction SMILES (left to right): NC1=NC2=C(N=C([C@H](O)[C@H](O)CO)CN2)C(=O)N1.O=P([O-])([O-])O>>NC1=NC2=C(N=C([C@H](O)[C@H](O)COP(=O)([O-])[O-])CN2)C(=O)N1.[H]O[H]
Status: approved, chemically balanced.
Gene Ontology function: GO:0019176 dihydroneopterin monophosphate phosphatase activity
Cross-references: EcoCyc DIHYDRONEOPTERIN-MONO-P-DEPHOS-RXN; MetaCyc DIHYDRONEOPTERIN-MONO-P-DEPHOS-RXN; KEGG R04621
